Caption: Summary of PI3K/AKT/mTOR pathway and drugs, including those under clinical investigation, that inhibit relevant targets
Paper: In vitro breast cancer models for studying mechanisms of resistance to endocrine therapy. Gary J. Cheng, et al. Explor Target Antitumor Ther. 2022;3(3):297-320. PMC9400723, F3
Pathway figure: In vitro breast cancer models for studying mechanisms of resistance to endocrine therapy
